Pseudomonas aeruginosa PA14 (BioModels MODEL2205090001): Phosphonate and phosphinate metabolism
Organism: Pseudomonas aeruginosa UCBPP-PA14
2 reactions and 2 genes.
The model assigns no subsystems; reactions are grouped by the KEGG pathway of their KEGG reaction, so a group may be only a fragment of its pathway.

1. 2 aminoethylphosphonate pyruvate transaminase (AEPPYRTA), EC 2.6.1.37
   2-Aminoethylphosphonate + Pyruvate -> Phosphonoacetaldehyde + L-Alanine  (cytosol)
   Genes: PA14_47300

2. Phosphonoacetaldehyde hydrolase (PALDH), EC 3.11.1.1
   Phosphonoacetaldehyde + H2O -> Acetaldehyde + Phosphate  (cytosol)
   Genes: PA14_47280

Genes: PA14_47280, PA14_47300